Relations of Homo sapiens MIR4657 in Comparative Toxicogenomics Database, through Pathway Commons

MIR4657 is affected by paraquat [PMID 25314302, 28619522].